UDP-4-deoxy-4-formamido-beta-L-arabinose biosynthesis in Escherichia coli (strain K12 / MC4100 / BW2952)

Class: Nucleotide-sugar biosynthesis

Sub-pathway: UDP-4-deoxy-4-formamido-beta-L-arabinose from UDP-alpha-D-glucuronate
Step 1 of 3: Bifunctional polymyxin resistance protein ArnA, gene arnA (BWG_2028), UniProt C4ZU97, EC 2.1.2.13, 1.1.1.305
  UDP-alpha-D-glucuronate + NAD(+) = UDP-beta-L-threo-pentopyranos-4-ulose + CO2 + NADH [RHEA:24702]
  UDP-4-amino-4-deoxy-beta-L-arabinose + (6R)-10-formyltetrahydrofolate = UDP-4-deoxy-4-formamido-beta-L-arabinose + (6S)-5,6,7,8-tetrahydrofolate + H(+) [RHEA:24706]
  Evidence for the pathway: by sequence model
Step 2 of 3: UDP-4-amino-4-deoxy-L-arabinose--oxoglutarate aminotransferase, gene arnB (BWG_2026), UniProt C4ZU95, EC 2.6.1.87
  UDP-4-amino-4-deoxy-beta-L-arabinose + 2-oxoglutarate = UDP-beta-L-threo-pentopyranos-4-ulose + L-glutamate [RHEA:24710]
  Cofactors: pyridoxal 5'-phosphate
  Evidence for the pathway: by sequence model
Step 3 of 3: Bifunctional polymyxin resistance protein ArnA, gene arnA (BWG_2028), UniProt C4ZU97, EC 2.1.2.13, 1.1.1.305
  UDP-alpha-D-glucuronate + NAD(+) = UDP-beta-L-threo-pentopyranos-4-ulose + CO2 + NADH [RHEA:24702]
  UDP-4-amino-4-deoxy-beta-L-arabinose + (6R)-10-formyltetrahydrofolate = UDP-4-deoxy-4-formamido-beta-L-arabinose + (6S)-5,6,7,8-tetrahydrofolate + H(+) [RHEA:24706]
  Function: Bifunctional enzyme that catalyzes the oxidative decarboxylation of UDP-glucuronic acid (UDP-GlcUA) to UDP-4-keto-arabinose (UDP-Ara4O) and the addition of a formyl group to UDP-4-amino-4-deoxy-L-arabinose (UDP-L-Ara4N) to form UDP-L-4-formamido-arabinose (UDP-L-Ara4FN). The modified arabinose is attached to lipid A and is required for resistance to polymyxin and cationic antimicrobial peptides.
  Evidence for the pathway: by sequence model
